MNXR153700: sn-glycerol-3-phosphoserine transport via ABC system (periplasm)

Reaction: H(+) [side 1] + ADP [side 1] + sn-glycero-3-phospho-L-serine [side 1] + phosphate [side 1] = ATP [side 1] + sn-glycero-3-phospho-L-serine [side 2] + H2O [side 1]
Mass and charge balanced. Transport between compartments.
Compounds:
- H(+) (MNXM1; mnx:PROTON), H, charge 1, SMILES [H+]
- ADP (MNXM40333; chebi:456216), C10H12N5O10P2, charge -3, SMILES NC1=NC=NC2=C1N=CN2[C@@H]1O[C@H](COP(=O)([O-])OP(=O)([O-])[O-])[C@@H](O)[C@H]1O
- sn-glycero-3-phospho-L-serine (MNXM741695; chebi:64765), C6H13NO8P, charge -1, SMILES [NH3+][C@@H](COP(=O)([O-])OC[C@H](O)CO)C(=O)[O-]
- phosphate (MNXM9; chebi:43474), HO4P, charge -2, SMILES [H]OP(=O)([O-])[O-]
- ATP (MNXM3; chebi:30616), C10H12N5O13P3, charge -4, SMILES NC1=NC=NC2=C1N=CN2[C@@H]1O[C@H](COP(=O)([O-])OP(=O)([O-])OP(=O)([O-])[O-])[C@@H](O)[C@H]1O
- H2O (WATER; mnx:WATER), H2O, charge 0, SMILES [H]O[H]

The same reaction in each source database:
- ModelSEED rxn08565 (sn-glycerol-3-phosphoserine transport via ABC system (periplasm); G3PSabcpp; sn-glycerol-3-phosphoserine transport via ABC system): H2O [inside] + ATP [inside] + Glycerophosphoserine [outside] = ADP [inside] + Phosphate [inside] + H+ [inside] + Glycerophosphoserine [inside]
